(2S)-3-(4-hydroxyphenyl)-2-isocyanopropanoate (cpd34707) in ModelSEED biochemistry

formula C10H8NO3, charge -1, mass 190.178; SMILES [C-]#[N+][C@@H](Cc1ccc(O)cc1)C(=O)[O-]; InChIKey YAVJAMZLLTZAJX-VIFPVBQESA-M

Synonyms: L-tyrosine isonitrile

MetaCyc CPD-20759; ChEBI 140647

Formed in:
- L-Tyrosine + D-Ribulose5-phosphate => H2O + Phosphate + Formaldehyde + H+ + Acetol + (2S)-3-(4-hydroxyphenyl)-2-isocyanopropanoate (rxn42764, EC 4.1.99.24)
Consumed in:
- O2 + 2-Oxoglutarate + (2S)-3-(4-hydroxyphenyl)-2-isocyanopropanoate => H2O + CO2 + Succinate + (2E)-3-(4-hydroxyphenyl)-2-isocyanoprop-2-enoate (rxn44878, EC 1.14.20.9)
- O2 + 2-Oxoglutarate + H+ + (2S)-3-(4-hydroxyphenyl)-2-isocyanopropanoate => H2O + 2 CO2 + Succinate + (E)-4-(2-isocyanovinyl)phenol (rxn47445, EC 1.14.20.10)